A mathematical model
Converted automatically from a diagram. The converter did not recognize some arrows, so a reaction below may stand for an inhibition or another kind of link.


Species
- Sulfite oxidase: symbol species_0; initial 0; UniProt P51687 SUOX
- urate: symbol species_1; initial 0; CHEBI:17775
- Aldehyde oxidase: symbol species_2; initial 0; UniProt Q06278 AOX1
- R=N-OH: symbol species_3; initial 0
- MOCS2A: symbol species_4; initial 0; UniProt O96007 MOCS2
- Xanthinuria Type II
Xanthinuria Type I: symbol species_5; initial 0
- MoCD type B: symbol species_6; initial 0; OMIM:603708
- Moco: symbol species_7; initial 0; CHEBI:21437
- Gephyrin
(G domain): symbol species_8; initial 0; UniProt Q9NQX3 GPHN
- MoCD type C: symbol species_9; initial 0; OMIM:603930
- cPMP: symbol species_10; initial 0; CHEBI:52994
- Moco: symbol species_11; initial 0; CHEBI:71306
- Aldehyde oxidase: symbol species_12; initial 0; UniProt Q06278 AOX1
- Xanthine oxidase: symbol species_13; initial 0; UniProt P47989 XDH
- c5c47: symbol species_14; initial 0
- MoCD type A: symbol species_15; initial 0; OMIM:603707
- Sulphite oxidase 
deficiency: symbol species_16; initial 0; OMIM:272300
- Moco: symbol species_17; initial 0; CHEBI:21437
- c562f: symbol species_18; initial 0
- GTP: symbol species_19; initial 0; CHEBI:37565
- MOCS1A: symbol species_20; initial 0; Ensembl ENSG00000124615
- ef838: symbol species_21; initial 0
- c89fe: symbol species_22; initial 0
- Sulfite oxidase: symbol species_23; initial 0; UniProt P51687 SUOX
- Xanthine oxidase: symbol species_24; initial 0; UniProt P47989 XDH
- Moco: symbol species_25; initial 0; CHEBI:21437
- Gephyrin
(E domain): symbol species_26; initial 0; UniProt Q9NQX3 GPHN
- R-H: symbol species_27; initial 0
- MOCS1AB: symbol species_28; initial 0
- MPT-AMP: symbol species_29; initial 0; CHEBI:62728. AKA adenylylated MPT
- f2e6c: symbol species_30; initial 0
- Sulfate: symbol species_31; initial 0; HMDB HMDB0001448
- Moco: symbol species_32; initial 0; CHEBI:21437
- Amidoxime reducing
component: symbol species_33; initial 0; UniProt Q969Z3 MTARC2
- R-NH: symbol species_34; initial 0
- MPT: symbol species_35; initial 0; CHEBI:44074. AKA metal-binding pterin
- Xanthine: symbol species_36; initial 0; CHEBI:17712
- a42cd: symbol species_37; initial 0
- Sulfite: symbol species_38; initial 0; CHEBI:26823
- R-OH: symbol species_39; initial 0; CHEBI:17478
- MOCS2B: symbol species_40; initial 0; UniProt O96033 MOCS2
- Amidoxime reducing
component: symbol species_41; initial 0; UniProt Q969Z3 MTARC2

Reactions
1. d031d: Moco (species_11) => c89fe + Xanthinuria Type II
Xanthinuria Type I
   modifier: Xanthine oxidase (species_24)
2. a0518 (biochemical reaction): MPT-AMP => Moco (species_11) + MoCD type C
   catalyst: Gephyrin
(E domain)
   PMID 15504727
3. iddfdce270: Moco (species_11) => c562f
   modifier: Sulfite oxidase (species_23)
4. b9be7: Moco (species_11) => c5c47
   modifier: Aldehyde oxidase (species_2)
5. d7e2e (biochemical reaction): Xanthine => urate
   catalyst: c89fe
   rhea 16670
6. b58e8 (biochemical reaction): MPT => MPT-AMP + MoCD type C
   catalyst: Gephyrin
(G domain)
   PMID 15504727
7. d68f7: Moco (species_11) => a42cd
   modifier: Amidoxime reducing
component (species_33)
8. id6823823e (biochemical reaction): GTP => cPMP + MoCD type A
   catalyst: ef838
9. eafef (biochemical reaction): R=N-OH => R-NH
   catalyst: a42cd
10. c73f2 (biochemical reaction): cPMP => MPT + MoCD type B
   catalyst: f2e6c
11. f8966 (biochemical reaction): R-H => R-OH
   catalyst: c5c47
12. ida829bffd (biochemical reaction): Sulfite => Sulfate + Sulphite oxidase 
deficiency
   catalyst: c562f

This is WP4507 (SBML model, repository BiGCAT-UM/imd-pathway-curation).

Publication: PMID 16261263

This pathway visualises the Moco biosynthesis, which is used as a cofactor for several enzymes. Several diseases (MoCD type A, B and C) are clinically very similar to sulphite oxidase (SO) deficiency (see [https://www.wikipathways.org/index.php/Pathway:WP4504] for the pathway related to SO-deficiency). This pathway was inspired by Chapter 12 of the book of Blau (ISBN 3642403360 (978-3642403361)).
[ARROW:e60de] Invalid interaction type "ARROW" as an output from reaction. [ARROW:c1742] Invalid interaction type "ARROW" as an output from reaction. [BINDING:ide615776d] Invalid interaction type as an input to reaction. [ARROW:fc4ba] Invalid interaction type "ARROW" as an output from reaction. [BINDING:id2a6f9374] Invalid interaction type as an input to reaction. [ARROW:d261b] Invalid interaction type "ARROW" as an output from reaction. [ARROW:a874d] Invalid interaction type "ARROW" as an output from reaction. [ARROW:f44c6] Invalid interaction type "ARROW" as an output from reaction. [BINDING:ida6b11e87] Invalid interaction type as an input to reaction. [BiopaxReference:c93] Publication type is not supported. [Label:bb45c] Label cannot be part of reaction. Tranforming to Unknown [Label:ba56c] Label cannot be part of reaction. Tranforming to Unknown [Label:e80d8] Label cannot be part of reaction. Tranforming to Unknown [Label:a96f7] Label cannot be part of reaction. Tranforming to Unknown [HeterodimerAssociationReaction:iddfdce270] Reaction should contain at least 2 reactants. GraphId: iddfdce270 [HeterodimerAssociationReaction:b9be7] Reaction should contain at least 2 reactants. GraphId: b9be7 [HeterodimerAssociationReaction:d68f7] Reaction should contain at least 2 reactants. GraphId: d68f7 [HeterodimerAssociationReaction:d031d] Reaction should contain at least 2 reactants. GraphId: d031d [Complex:ef5bb] Empty element is invalid [BiopaxReference:d1b] Publication type is not supported.